Pathway figure: Can Some Anticancer Treatments Preserve the Ovarian Reserve?
Paper: Can Some Anticancer Treatments Preserve the Ovarian Reserve?. Nicolas Vallet, et al. Oncologist. 2021 Jun;26(6):492-503. PMC8176995, F3
Automatic matches of the figure's words to Homo sapiens gene names (unchecked): BMP4, KIT, LIF, PTEN, RPS6
Automatic matches of the figure's words to Mus musculus gene names (unchecked): Kit, Lif, Pten, Kitl, Rps6

Caption: Main pathways involved in follicle activation leading to the initiation of follicular growth. The PI3K/Akt/mTOR pathway is triggered by the binding of KIT‐L to its receptor (KIT). Environmental factors also regulate follicular growth: cell‐to‐cell contact (Hippo signaling), stromal signals (BMP‐4 and KGF) or cytokine‐like PDGF, bFGF, and LIF.Abbreviations: bFGF, basic fibroblast growth factor; KIT‐L, KIT‐ligand; LIF, leukemia inhibitory factor; PDGF, platelet‐derived growth factor.
